Curated chemical-gene interactions, Comparative Toxicogenomics Database
Organism: Homo sapiens

The compound results in increased activity of protein:
- ESR1 (PMID 15064155)
- ESR2 (PMID 26139245)
- NR1I2 (PMID 15548381)
- NR1I3 (PMID 28927721)
- RARG (PMID 30639747)

The compound results in increased expression of mRNA:
- CYP26A1, RARB, RARG (PMID 15589975)

The compound results in increased expression of protein:
- CYP2B6, CYP3A4 (PMID 15548381)

The compound binds to protein:
- RORA (PMID 32278787)

Interactions in context:
- [Hexachlorocyclohexane co-treated with Aldrin co-treated with Dieldrin co-treated with the compound co-treated with Dichlorodiphenyl Dichloroethylene co-treated with Dichlorodiphenyldichloroethane co-treated with DDT co-treated with Simvastatin] results in decreased expression of ALK mRNA (PMID 28263720)
- the compound inhibits the reaction [Dihydrotestosterone results in increased activity of AR protein] (PMID 26022396)
- [Hexachlorocyclohexane co-treated with Aldrin co-treated with Dieldrin co-treated with the compound co-treated with Dichlorodiphenyl Dichloroethylene co-treated with Dichlorodiphenyldichloroethane co-treated with DDT co-treated with Simvastatin] results in decreased expression of BHLHA15 mRNA (PMID 28263720)
- AGN 193109 inhibits the reaction [the compound results in increased expression of CYP26A1 mRNA] (PMID 15589975)
- [Hexachlorocyclohexane co-treated with Aldrin co-treated with Dieldrin co-treated with the compound co-treated with Dichlorodiphenyl Dichloroethylene co-treated with Dichlorodiphenyldichloroethane co-treated with DDT co-treated with Simvastatin] results in increased expression of EPHA3 mRNA (PMID 28263720)
- [Hexachlorocyclohexane co-treated with Aldrin co-treated with Dieldrin co-treated with the compound co-treated with Dichlorodiphenyl Dichloroethylene co-treated with Dichlorodiphenyldichloroethane co-treated with DDT co-treated with Simvastatin] results in increased expression of EPHA8 mRNA (PMID 28263720)
- the compound binds to and results in increased activity of ESR1 protein (PMID 16626760)
- the compound binds to and results in decreased activity of ESR2 protein (PMID 16626760)
- [Hexachlorocyclohexane co-treated with Aldrin co-treated with Dieldrin co-treated with the compound co-treated with Dichlorodiphenyl Dichloroethylene co-treated with Dichlorodiphenyldichloroethane co-treated with DDT co-treated with Simvastatin] results in decreased expression of GFRA1 mRNA (PMID 28263720)
- [Hexachlorocyclohexane co-treated with Aldrin co-treated with Dieldrin co-treated with the compound co-treated with Dichlorodiphenyl Dichloroethylene co-treated with Dichlorodiphenyldichloroethane co-treated with DDT co-treated with Simvastatin] results in increased expression of KIT mRNA (PMID 28263720)
- [Hexachlorocyclohexane co-treated with Aldrin co-treated with Dieldrin co-treated with the compound co-treated with Dichlorodiphenyl Dichloroethylene co-treated with Dichlorodiphenyldichloroethane co-treated with DDT co-treated with Simvastatin] results in decreased expression of LRRC2 mRNA (PMID 28263720)
- [Hexachlorocyclohexane co-treated with Aldrin co-treated with Dieldrin co-treated with the compound co-treated with Dichlorodiphenyl Dichloroethylene co-treated with Dichlorodiphenyldichloroethane co-treated with DDT co-treated with Simvastatin] results in decreased expression of MERTK mRNA (PMID 28263720)
- the compound binds to and results in increased activity of NR1I2 protein (PMID 16054614)
- [Hexachlorocyclohexane co-treated with Aldrin co-treated with Dieldrin co-treated with the compound co-treated with Dichlorodiphenyl Dichloroethylene co-treated with Dichlorodiphenyldichloroethane co-treated with DDT co-treated with Simvastatin] results in increased expression of NTRK1 mRNA (PMID 28263720)
- [Hexachlorocyclohexane co-treated with Aldrin co-treated with Dieldrin co-treated with the compound co-treated with Dichlorodiphenyl Dichloroethylene co-treated with Dichlorodiphenyldichloroethane co-treated with DDT co-treated with Simvastatin] results in increased expression of NTRK2 mRNA (PMID 28263720)
- [Hexachlorocyclohexane co-treated with Aldrin co-treated with Dieldrin co-treated with the compound co-treated with Dichlorodiphenyl Dichloroethylene co-treated with Dichlorodiphenyldichloroethane co-treated with DDT co-treated with Simvastatin] results in increased expression of PDGFRB mRNA (PMID 28263720)
- the compound inhibits the reaction [16 alpha-ethyl-21-hydroxy-19-nor-4-pregnene-3,20-dione results in increased activity of PGR protein] (PMID 26022396)
- [Hexachlorocyclohexane co-treated with Aldrin co-treated with Dieldrin co-treated with the compound co-treated with Dichlorodiphenyl Dichloroethylene co-treated with Dichlorodiphenyldichloroethane co-treated with DDT co-treated with Simvastatin] results in decreased expression of PLXND1 mRNA (PMID 28263720)
- [Hexachlorocyclohexane co-treated with Aldrin co-treated with Dieldrin co-treated with the compound co-treated with Dichlorodiphenyl Dichloroethylene co-treated with Dichlorodiphenyldichloroethane co-treated with DDT co-treated with Simvastatin] results in decreased expression of RET mRNA (PMID 28263720)

Effects on cell and tissue processes:
- the compound results in increased negative regulation of DNA-binding transcription factor activity, in Osteoblasts, Cell Line, Tumor (PMID 26022396)
- [the compound results in increased negative regulation of DNA-binding transcription factor activity] which results in decreased susceptibility to Dihydrotestosterone, in Osteoblasts, Cell Line, Tumor (PMID 26022396)
- [the compound results in increased activity of RARG protein] which results in increased positive regulation of DNA-templated transcription, in COS Cells (PMID 30639747)
- the compound results in increased positive regulation of intracellular estrogen receptor signaling pathway, in Ovary, Cell Line, Tumor (PMID 26139245)
- the compound results in increased positive regulation of intracellular estrogen receptor signaling pathway, in Osteoblasts, Cell Line, Tumor (PMID 26022396)
- the compound results in decreased progesterone receptor signaling pathway, in Osteoblasts, Cell Line, Tumor (PMID 26022396)
- [the compound results in decreased progesterone receptor signaling pathway] which results in decreased susceptibility to 16 alpha-ethyl-21-hydroxy-19-nor-4-pregnene-3,20-dione, in Osteoblasts, Cell Line, Tumor (PMID 26022396)

Compound: Endrin (MeSH D004732)
